Reaction: ATP + D-Glycerate <-> 2-Phospho-D-glycerate + ADP (SABIO-RK)

Escherichia coli: glycerate 2-kinase (EC 2.7.1.165), garK (P23524). Source: Evolution of enzymatic activities in the enolase superfamily: characterization of the (D)-glucarate/galactarate catabolic pathway in Escherichia coli (PMID 9772162).
  - ATP + D-Glycerate => ADP + 2-Phospho-D-glycerate; recombinant; pH 7.5, 22 °C; kcat/Km(D-Glycerate) 5e+04 M^-1 s^-1, concentration(ATP) 8e-05 M, kcat 2.5 ± 0.1 s^-1, concentration(D-Glycerate) 0 to 0.01 M, Km(D-Glycerate) 5.1e-05 ± 1e-06 M
  - D-Glycerate + ATP => ADP + 2-Phospho-D-glycerate; recombinant; pH 7.5, 22 °C; kcat/Km(ATP) 4.1e+04 M^-1 s^-1, concentration(D-Glycerate) 0.01 M, Km(ATP) 6.1e-05 ± 2e-06 M, concentration(ATP) 0 to 8e-05 M, kcat 2.5 ± 0.4 s^-1
Picrophilus torridus: glycerate 2-kinase (EC 2.7.1.165).
  - ATP + D-Glycerate => 2-Phospho-D-glycerate + ADP; rate law Michaelis-Menten; pH 7.3, 50 °C; concentration(D-Glycerate) 0.0026 M, concentration(ATP) 0 to 0.004 M, Vmax 0.0072 katal g^-1, Km(ATP) 0.00051 M, concentration(Mg2+) 0.01 M
Picrophilus torridus: glycerate 2-kinase (EC 2.7.1.165), gck (Q6KZ25). Source: Characterization of glycerate kinase (2-phosphoglycerate forming), a key enzyme of the nonphosphorylative Entner-Doudoroff pathway, from the thermoacidophilic euryarchaeon Picrophilus torridus (PMID 16684110).
  - ATP + D-Glycerate => ADP + 2-Phospho-D-glycerate; cofactor Mg2+; rate law Michaelis-Menten; pH 7.3, 50 °C; Km(D-Glycerate) 0.00034 M, concentration(ATP) 0.002 M, Vmax 0.00725 katal g^-1, concentration(D-Glycerate) 0 to 0.0026 M, concentration(Mg2+) 0.01 M
  - D-Glycerate + ATP => 2-Phospho-D-glycerate + ADP; cofactor Mg2+; pH 7.3, 50 °C; Km(Mg2+) 0.0021 M, concentration(D-Glycerate) 0.0026 M, concentration(Mg2+) 0 to 0.02 M, concentration(ATP) 0.002 M
Thermotoga maritima: Phosphotransferases with an alcohol group as acceptor (EC 2.7.1).
  - ATP + D-Glycerate => 2-Phospho-D-glycerate + ADP; rate law Michaelis-Menten; recombinant; pH 7.5, 37 °C; concentration(unknown compound) 0.001 to 0.002 mg/ml, kcat/Km(ATP) 1.5e+05 ± 1e+04 M^-1 s^-1, Km(ATP) 9.5e-05 ± 9e-06 M, concentration(D-Glycerate) 0.002 M, concentration(ATP) 5e-05 to 0.005 M, kcat 14.4 ± 0.4 s^-1
  - D-Glycerate + ATP => 2-Phospho-D-glycerate + ADP; rate law Michaelis-Menten; recombinant; pH 7.5, 37 °C; concentration(unknown compound) 0.001 to 0.002 mg/ml, kcat 14.4 ± 0.4 s^-1, concentration(ATP) 0.002 M, Km(D-Glycerate) 0.00015 ± 3e-05 M, concentration(D-Glycerate) 5e-05 to 0.005 M